Interleukin 1 Receptor Antagonist Protein
Rattus norvegicus, Comparative Toxicogenomics Database, MeSH D053590

Interactions in context:
- [Carbon Tetrachloride co-treated with Interleukin 1 Receptor Antagonist Protein] results in increased expression of COL1A1 mRNA (PMID 16762003)
- [Carbon Tetrachloride co-treated with Interleukin 1 Receptor Antagonist Protein] results in increased expression of MMP9 mRNA (PMID 16762003)
- Interleukin 1 Receptor Antagonist Protein inhibits the reaction [Carbon Tetrachloride results in increased expression of TIMP1 mRNA] (PMID 16762003)
- Interleukin 1 Receptor Antagonist Protein inhibits the reaction [Carbon Tetrachloride results in increased expression of TIMP1 protein] (PMID 16762003)
